A KEGG ortholog group

## Functional classification
- KEGG Orthology (KO) > Brite Hierarchies > Protein families: genetic information processing > Membrane trafficking
- Membrane trafficking > Autophagy > Mitophagy > Other mitophagy associated  proteins

The ortholog described above: seven in absentia homolog 3
KEGG ortholog K22256
Symbol: SIAH3

## Genes in model organisms
- Homo sapiens (human): SIAH3
- Mus musculus (house mouse): Siah3
- Rattus norvegicus (rat): Siah3

## References
- Hasson SA et al. High-content genome-wide RNAi screens identify regulators of parkin upstream of mitophagy. Nature 504:291-5 (2013) PMID:24270810
